Btc: innate immunity interactions
Curated in InnateDB. Organism: Mus musculus.

Irf8 interacts with Btc (physical association; Btc dna). chromatin immunoprecipitation array, macrophage, ascites, PMID 21731497